Organism: Clostridium perfringens (strain 13 / Type A)

Member: tRNA (guanine-N(7)-)-methyltransferase, gene trmB (CPE0424), UniProt Q8XNB4, EC 2.1.1.33
  guanosine(46) in tRNA + S-adenosyl-L-methionine = N(7)-methylguanosine(46) in tRNA + S-adenosyl-L-homocysteine [RHEA:42708]
  Function: Catalyzes the formation of N(7)-methylguanine at position 46 (m7G46) in tRNA.
  Evidence for the pathway: by sequence model

Pathway: N(7)-methylguanine-tRNA biosynthesis (trna modification) in Clostridium perfringens (strain 13 / Type A).
